ETV5: pathway-derived functional interactions
Reactome functional interaction network. Organism: Homo sapiens.

- ETV5 is acted on by [expression control] FOS, FOXA1, PBX3, TAF1.
- ETV5 is functionally linked, without direction, to [same complex, shared input] JUN.